Pathway: ubiquinone biosynthesis
Organism: Methylibium petroleiphilum (strain ATCC BAA-1232 / LMG 22953 / PM1)

Class: Cofactor biosynthesis

Member: 3-demethoxyubiquinol 3-hydroxylase, gene coq7 (Mpe_A3123), UniProt A2SKI7, EC 1.14.99.60
  a 5-methoxy-2-methyl-3-(all-trans-polyprenyl)benzene-1,4-diol + AH2 + O2 = a 3-demethylubiquinol + A + H2O [RHEA:50908]
  Cofactors: Fe cation
  Location: Cell membrane; Peripheral membrane protein
  Function: Catalyzes the hydroxylation of 2-nonaprenyl-3-methyl-6-methoxy-1,4-benzoquinol during ubiquinone biosynthesis.
  Evidence for the pathway: by sequence model
Member: 4-hydroxybenzoate octaprenyltransferase, gene ubiA (Mpe_A3743), UniProt A2SMA7, EC 2.5.1.39
  all-trans-octaprenyl diphosphate + 4-hydroxybenzoate = 4-hydroxy-3-(all-trans-octaprenyl)benzoate + diphosphate [RHEA:27782]
  Cofactors: Mg(2+)
  Location: Cell inner membrane; Multi-pass membrane protein
  Evidence for the pathway: by sequence model
